EC 3.4.21.35: tissue kallikrein (BRENDA) (part 4 of 6)
Reaction: Preferential cleavage of Arg-/- bonds in small molecule substrates. Highly selective action to release kallidin (lysyl-bradykinin) from kininogen involves hydrolysis of Met-/- or Leu-/-. The rat enzyme is unusual in liberating bradykinin directly from autologous kininogens by cleavage at two Arg-/- bonds

Cloutier, S.M.; Kuendig, C.; Felber, L.M.; Fattah, O.M.; Chagas, J.R.; Gygi, C.M.; Jichlinski, P.; Leisinger, H.J.; Deperthes, D. Development of recombinant inhibitors specific to human kallikrein 2 using phage-display selected substrates (2004), Eur. J. Biochem., 271, 607-613.
Organisms: Homo sapiens
Substrates and products: Z-L-Phe-L-Arg-7-amido-4-methylcoumarin + H2O -> ?
Inhibitors (-): recombinant alpha1-antichymotrypsin (generation of selective inhibitors based on substrates selected from a pentapeptide phage-display library and transplanted to the reactive-site loop of alpha1-antichymotrypsin. Engineered alpha1-antichymotrypsins with peptides RGR-SE and ER-VSP are inhibitory and specific to enzyme.)
KM: 0.067 mM for Z-L-Phe-L-Arg-7-amido-4-methylcoumarin (pH 7.5, 25°C)

Matsui, H.; Takano, N.; Takahashi, T. Characterization of mouse glandular kallikrein 24 expressed in testicular Leydig cells (2005), Int. J. Biochem. Cell Biol., 37, 2333-2343.
Organisms: Mus musculus
Natural substrates and products: kallikrein 24 may play a role in the degradation of extracellular matrix proteins in the interstitial area surrounding the Leydig cells of the adult mouse testis
Substrates and products: benzyloxycarbonyl-Phe-Arg-7-amido-4-methylcoumarin + H2O -> ? (about 30% of the activity with Pro-Phe-Arg-4-methylcoumarin 7-amide); casein + H2O -> ?; Fibronectin + H2O -> ?; Gelatin + H2O -> ?; Laminin + H2O -> ?; Pro-Phe-Arg-4-methylcoumarin 7-amide + H2O -> ?; tert-butyloxycarbonyl-Gln-Ala-Arg-4-methylcoumarin 7-amide + H2O -> ? (about 15% of the activity with Pro-Phe-Arg-4-methylcoumarin 7-amide); tert-butyloxycarbonyl-Phe-Ser-Arg-7-amido-4-methylcoumarin + H2O -> ? (about 50% of the activity with Pro-Phe-Arg-4-methylcoumarin 7-amide); tert-butyloxycarbonyl-Val-Pro-Arg-7-amido-4-methylcoumarin + H2O -> ? (about 20% of the activity with Pro-Phe-Arg-4-methylcoumarin 7-amide)
Inhibitors (-): antipain (0.1 mM, 90% inhibition of hydrolysis of Pro-Phe-Arg-4-methylcoumarin-7-amide); Aprotinin (0.1 mM, 55% inhibition of hydrolysis of Pro-Phe-Arg-4-methylcoumarin-7-amide); benzamidine (1 mM, 80% inhibition of hydrolysis of Pro-Phe-Arg-4-methylcoumarin-7-amide); chymostatin (0.01 mM, 5% inhibition of hydrolysis of Pro-Phe-Arg-4-methylcoumarin-7-amide); diisopropylfluorophosphate (2.0 mM, complete inhibition of hydrolysis of Pro-Phe-Arg-4-methylcoumarin-7-amide); leupeptin (0.1 mM, about 75% inhibition of hydrolysis of Pro-Phe-Arg-4-methylcoumarin-7-amide; 0.2 mM, 85% inhibition of hydrolysis of Pro-Phe-Arg-4-methylcoumarin-7-amide); Nalpha-p-tosyl-L-lysine chloromethyl ketone (0.1 mM, 10% inhibition of hydrolysis of Pro-Phe-Arg-4-methylcoumarin-7-amide); Nalpha-p-tosyl-L-phenylalanine chloromethyl ketone (0.1 mM, 5% inhibition of hydrolysis of Pro-Phe-Arg-4-methylcoumarin-7-amide); pepstatin (0.01 mM, 10% inhibition of hydrolysis of Pro-Phe-Arg-4-methylcoumarin-7-amide)
Source tissue: epididymis; kidney; ovary; submandibular gland; testis (expressed exclusively in the Leydig cells of adult mice)
Names used: kallikrein 24

Steuber, T.; Vickers, A.J.; Haese, A.; Becker, C.; Pettersson, K.; Chun, F.K.; Kattan, M.W.; Eastham, J.A.; Scardino, P.T.; Huland, H.; Lilja, H. Risk assessment for biochemical recurrence prior to radical prostatectomy: significant enhancement contributed by human glandular kallikrein 2 (hK2) and free prostate specific antigen (PSA) in men with moderate PSA-elevation in serum (2006), Int. J. Cancer, 118, 1234-1240.
Organisms: Homo sapiens
Protein: men with localized prostate cancer
Application: medicine (For men with localized prostate cancer and moderate elevation of prostate-specific antigen in serum, addition of free prostate-specific antigen and enzyme data increase predictive accuracy)

Casalino-Matsuda, S.M.; Monzon, M.E.; Conner, G.E.; Salathe, M.; Forteza, R.M. Role of hyaluronan and reactive oxygen species in tissue kallikrein-mediated epidermal growth factor receptor activation in human airways (2004), J. Biol. Chem., 279, 21606-21616.
Organisms: Homo sapiens
Natural substrates and products: tissue kallikrein plays an important role in the airways by processing the pro-form of the epidermal growth factor to mature epidermal growth factor in airway submucosal gland cells. The activity of tissue kallikrein is regulated by hyaluronan. Tissue kallikrein is inhibited in the presence of native hyaluronan in the airway and in the submucosal gland duct. Hyaluronan depolymerization is expected to cause activation of tissue kallikrein, release of epidermal growth factor and signaling of epidermal growth factor receptor and to lead to hypertrophy of tracheal submucosal gland cells and hyperplasia as well as mucus hypersecretion with subsequent airflow obstruction
Substrates and products: DL-Val-Leu-Arg-p-nitroanilide + H2O -> DL-Val-Leu-Arg + p-nitroaniline

Yao, C.; Karabasil, M.R.; Purwanti, N.; Li, X.; Akamatsu, T.; Kanamori, N.; Hosoi, K. Tissue kallikrein mK13 is a candidate processing enzyme for the precursor of interleukin-1beta in the submandibular gland of mice (2006), J. Biol. Chem., 281, 7968-7976.
Organisms: Mus musculus
Substrates and products: pro-interleukin-1beta + H2O -> interleukin-1beta + ? (reaction catalyzed by mK13); WDDDDNLLVCDVPIR + H2O -> WDDDDNL + LVCDVPIR
Inhibitors (-): not inhibited by interleukin-1beta-converting enzyme inhibitors; phenylmethylsulfonyl fluoride
Source tissue: lung; macrophage; parotid gland; saliva; spleen; submandibular gland
Purification: DEAE-cellulose column chromatography
Names used: mK1; mK13; mK22; mK9; pro-renin-converting enzyme

Azizi, M.; Boutouyrie, P.; Bissery, A.; Agharazii, M.; Verbeke, F.; Stern, N.; Bura-Riviere, A.; Laurent, S.; Alhenc-Gelas, F.; Jeunemaitre, X. Arterial and renal consequences of partial genetic deficiency in tissue kallikrein activity in humans (2005), J. Clin. Invest., 115, 780-787.
Organisms: Homo sapiens
Natural substrates and products: decrease in activity of tissue kallikrein results from a genetic mutation in humans and is associated with a newly discovered form of arterial dysfunction characterized by an inward remodeling of the brachial artery, which is not adapted to a chronic increase in wall shear stress

De Sousa, M.O.; Santoro, M.M.; De Souza Figueiredo, A.F. The effect of cations on the amidase activity of human tissue kallikrein: 1-linear competitive inhibition by sodium, potassium, calcium and magnesium. 2-linear mixed inhibition by aluminium (2004), J. Enzyme Inhib. Med. Chem., 19, 317-325.
Organisms: Homo sapiens
Substrates and products: D-Val-Leu-Arg-p-nitroanilide + H2O -> D-Val-Leu-Arg + p-nitroaniline
Inhibitors (-): Al3+ (linear mixed inhibition); Ca2+ (linear competitive); K+ (linear competitive); Na+ (linear competitive)

Komatsu, N.; Tsai, B.; Sidiropoulos, M.; Saijoh, K.; Levesque, M.A.; Takehara, K.; Diamandis, E.P. Quantification of eight tissue kallikreins in the Stratum corneum and sweat (2006), J. Invest. Dermatol., 126, 925-929.
Organisms: Homo sapiens
Substrates and products: benzyloxycarbonyl-Phe-Ser-Arg-7-amido-4-methylcoumarin + H2O -> benzyloxycarbonyl-Phe-Ser-Arg + 7-amino-4-methylcoumarin
Source tissue: stratum corneum; sweat
Names used: hK10; hK11; hK13; hK14; hK5; hK6; hK8

Borgono, C.A.; Michael, I.P.; Diamandis, E.P. Human tissue kallikreins: physiologic roles and applications in cancer (2004), Mol. Cancer Res., 2, 257-280.
Organisms: Homo sapiens
Natural substrates and products: tissue kallikreins may be causally involved in carcinogenesis, particularly in tumor metastasis and invasion, and thus, may represent attractive drug targets to consider for therapeutic intervention
Application: medicine (tissue kallikreins may be causally involved in carcinogenesis, particularly in tumor metastasis and invasion, and thus, may represent attractive drug targets to consider for therapeutic intervention. Certain kallikreins are markers of favorable prognosis for cancer patients)

Gao, B.; Sun, H.C.; Fang, H.X.; Qian, K.; Zhao, M.S.; Qiu, H.L.; Song, C.Y.; Wang, Z.Y. Expression and preliminary characterization of recombinant human tissue kallikrein in egg white of laying hens (2006), Poult. Sci., 85, 1239-1244.
Organisms: Homo sapiens
Cloning: cDNA of the tissue kallikrein gene is subcloned into the chicken oviduct-specific expression vector pOV3. The resultant recombinant vector pOV3K is injected into laying hens via wing vein after mixing with polyethyleneimine. The chicken oviduct-specific transient expression system can produce relatively high level and authentic recombinant enzyme with a potential for further development for therapeutic use
Application: biotechnology (the chicken oviduct-specific transient expression system can produce relatively high level of authentic recombinant enzyme with a potential for further development for therapeutic use)

Janssen, S.; Rosen, D.M.; Ricklis, R.M.; Dionne, C.A.; Lilja, H.; Christensen, S.B.; Isaacs, J.T.; Denmeade, S.R. Pharmacokinetics, biodistribution, and antitumor efficacy of a human glandular kallikrein 2 (hK2)-activated thapsigargin prodrug (2006), Prostate, 66, 358-368.
Organisms: Mus musculus
Substrates and products: Ac-GKAFRR-L12ADT + H2O -> ? (peptide coupled to cytotoxin thapsigarin, L12ADT, as an enzyme-activated prodrug. Enzyme cleaves at R-residue adjacent to L12ADT)
Application: medicine (the enzyme-activated prodrug Ac-GKAFRR-L12ADT, i.e. Ac-GKAFRR-thapsigarin, is stable in vivo. The maximally tolerated dose is 6 mg/kg, which produces a serum concentration of about 0.036 mM and has a half-life of 40 min)

Matsui, H.; Takano, N.; Moriyama, A.; Takahashi, T. Single-chain tissue-type plasminogen activator is a substrate of mouse glandular kallikrein 24 (2005), Zool. Sci., 22, 1105-1111.
Organisms: Mus musculus
Natural substrates and products: single-chain tissue-type plasminogen activator + H2O -> ? (glandular kallikrein 24 may play a role in degradation of extracellular matrix proteins in the interstitial area surrounding the Leydig cells of the adult mouse testis, due not only to its own activity, but also to that of plasmin produced by the single-chain tissue-type plasminogen activator-converting activity of glandular kallikrein 24)
Substrates and products: single-chain tissue-type plasminogen activator + H2O -> ?
Source tissue: Leydig cell; testis
Names used: glandular kallikrein 24; mK24

Sharma, J.N. Role of tissue kallikrein-kininogen-kinin pathways in the cardiovascular system (2006), Arch. Med. Res., 37, 299-306.
Organisms: Homo sapiens
Substrates and products: low-molecular-weight kininogen + H2O -> kallidin + kinin
Source tissue: heart

Pampalakis, G.; Sotiropoulou, G. Tissue kallikrein proteolytic cascade pathways in normal physiology and cancer (2007), Biochim. Biophys. Acta, 1776, 22-31.
Organisms: Homo sapiens
Substrates and products: insulin-like growth factor binding protein + H2O -> ?
Inhibitors (-): Zn2+ (allosteric inhibition)
Source tissue: prostate cancer cell; prostate gland; prostatic fluid; seminal plasma; skin; skin cancer cell
Names used: kallikrein-related peptidase; KLK; KLK1, KLK4, and KLK11 are serine proteases with trypsin-like activity, while KLK9 has chymotrypsin-like activity; PSA/KLK3

Paliouras, M.; Diamandis, E.P. The kallikrein world: an update on the human tissue kallikreins (2006), Biol. Chem., 387, 643-652.
Organisms: Homo sapiens
Source tissue: breast (KLK4); breast cancer cell; central nervous system (KLK9 and KLK11); milk; ovary cancer cell; pancreas (KLK1); prostate (KLK4 and KLK11); prostate cancer cell; salivary gland (almost every kallikrein is expressed in the salivary gland); seminal plasma; serum; skin (KLK9, KLK11)
Names used: KLK-L3 (hK9); KLK11; prostase/KLK-L1/ARM1/PRSS17 (hK4); trypsin-like serine protease (TLSP/hippostasin/hK11)

Chao, J.; Bledsoe, G.; Yin, H.; Chao, L. The tissue kallikrein-kinin system protects against cardiovascular and renal diseases and ischemic stroke independently of blood pressure reduction (2006), Biol. Chem., 387, 665-675.
Organisms: Homo sapiens
Substrates and products: low-molecular-weight kininogen + H2O -> kallidin + kinin
Cloning: expressed in Mus musculus and Rattus norvegicus
Application: medicine (kallikrein may serve as new drug target for the prevention and treatment of heart failure, renal disease and stroke in humans)
Names used: HK1

Paliouras, M.; Borgono, C.; Diamandis, E.P. Human tissue kallikreins: the cancer biomarker family (2007), Cancer Lett., 249, 61-79.
Organisms: Homo sapiens
Source tissue: lung cancer cell (KLK11); ovary cancer cell (KLK4 and KLK11); prostate cancer cell (KLK4 and KLK11); serum
Names used: KLK1; KLK11; KLK4; KLK9

Li, H.J.; Yin, H.; Yao, Y.Y.; Shen, B.; Bader, M.; Chao, L.; Chao, J. Tissue kallikrein protects against pressure overload-induced cardiac hypertrophy through kinin B2 receptor and glycogen synthase kinase-3beta activation (2007), Cardiovasc. Res., 73, 130-142.
Organisms: Homo sapiens
Substrates and products: low molecular weight kininogen + H2O -> kallidin + kinin
Cloning: expressed in Rattus norvegicus and Mus musculus myocardium
Application: medicine (protective effects against cardiac hypertrophy)

Gkika, D.; Topala, C.N.; Chang, Q.; Picard, N.; Thebault, S.; Houillier, P.; Hoenderop, J.G.; Bindels, R.J. Tissue kallikrein stimulates Ca(2+) reabsorption via PKC-dependent plasma membrane accumulation of TRPV5 (2006), EMBO J., 25, 4707-4716.
Organisms: Mus musculus
Source tissue: urine

Yuan, G.; Deng, J.; Wang, T.; Zhao, C.; Xu, X.; Wang, P.; Voltz, J.W.; Edin, M.L.; Xiao, X.; Chao, L.; Chao, J.; Zhang, X.A.; Zeldin, D.C.; Wang, D.W. Tissue kallikrein reverses insulin resistance and attenuates nephropathy in diabetic rats by activation of phosphatidylinositol 3-kinase/protein kinase B and adenosine 5-monophosphate-activated protein kinase signaling pathways (2007), Endocrinology, 148, 2016-2026.
Organisms: Homo sapiens
Cloning: expressed in diabetic Rattus norvegicus

Scarisbrick, I.A.; Blaber, S.I.; Tingling, J.T.; Rodriguez, M.; Blaber, M.; Christophi, G.P. Potential scope of action of tissue kallikreins in CNS immune-mediated disease (2006), J. Neuroimmunol., 178, 167-176.
Organisms: Homo sapiens
Protein: KLK1 (P06870) (precursor)
Source tissue: bone marrow; brain; JURKAT cell; lymphocyte; spinal cord; spleen; thymus
Names used: K1; kallikrein 1

Messadi-Laribi, E.; Griol-Charhbili, V.; Pizard, A.; Vincent, M.P.; Heudes, D.; Meneton, P.; Alhenc-Gelas, F.; Richer, C. Tissue kallikrein is involved in the cardioprotective effect of AT1-receptor blockade in acute myocardial ischemia (2007), J. Pharmacol. Exp. Ther., 323, 210-216.
Organisms: Mus musculus

Naidoo, S.; Raidoo, D.M. Tissue kallikrein and kinin receptor expression in an angiogenic co-culture neuroblastoma model (2006), Metab. Brain Dis., 21, 253-265.
Organisms: Homo sapiens
Substrates and products: kininogen + H2O -> kinin + ?
Source tissue: HUVEC cell; neuroblastoma cell; neuroblastoma cell line
Names used: glandular kallikrein

Madeddu, P.; Emanueli, C.; El-Dahr, S. Mechanisms of disease: the tissue kallikrein-kinin system in hypertension and vascular remodeling (2007), Nat. Clin. Pract. Nephrol., 3, 208-221.
Organisms: Homo sapiens
Substrates and products: kininogen + H2O -> kinin + ?
Inhibitors (-): kallistatin
Source tissue: brain; cardiovascular system; kidney; leukocyte; pancreas; salivary gland
Cloning: expressed in Mus musculus and Rattus norvegicus
Names used: HK1; kallikrein (part of the kallikrein-kinin system)

Oddo, E.M.; De Luca Sarobe, V.; Krmar, R.; Martin, R.S.; Ibarra, F.R.; Arrizurieta, E.E. Urinary kallikrein and blood pressure - gender-different response to potassium supplementation in SHR. Role of aldosterone (2008), Nephron. Physiol., 108, p37-p45.
Organisms: Rattus norvegicus
Protein: strains WKY and SHR
Substrates and products: D-Val-Leu-Arg-p-nitroanilide + H2O -> D-Val-Leu-Arg + p-nitroaniline
Activators (+): aldosterone (increased aldosterone levels lead to enhanced kallikrein activity)
Source tissue: blood
Names used: urinary kallikrein

Bledsoe, G.; Shen, B.; Yao, Y.Y.; Hagiwara, M.; Mizell, B.; Teuton, M.; Grass, D.; Chao, L.; Chao, J. Role of tissue kallikrein in prevention and recovery of gentamicin-induced renal injury (2008), Toxicol. Sci., 102, 433-443.
Organisms: Rattus norvegicus
Substrates and products: low-molecular-weight kininogen + H2O -> kallidin + kinin
Source tissue: blood

Haussmann, D.; Vidal, R.; Figueroa, J. Tissue expression of glandular kallikrein and its response to 17 beta-estradiol in the acclimatized carp (2006), Zool. Sci., 23, 507-516.
Organisms: Cyprinus carpio
Substrates and products: D-Val-Leu-Arg-p-nitroanilide + H2O -> D-Val-Leu-Arg + p-nitroaniline
Source tissue: gill; intestine; kidney; pituitary gland; skeletal muscle
Post-translational modification: glycoprotein
Subunits: homodimer (2 * 36000, unglycosylated dimer, SDS-PAGE)
Molecular weight: 36000 Da (2 * 36000, unglycosylated dimer, SDS-PAGE); 39000 Da (glycosylated monomer, SDS-PAGE); 72000 Da (unglycosylated dimer, SDS-PAGE)
Names used: glandular kallikrein; skeletal muscle kallikrein

Griol-Charhbili, V.; Sabbah, L.; Colucci, J.; Vincent, M.P.; Baudrie, V.; Laude, D.; Elghozi, J.L.; Bruneval, P.; Picard, N.; Meneton, P.; Alhenc-Gelas, F.; Richer, C. Tissue kallikrein deficiency and renovascular hypertension in the mouse (2009), Am. J. Physiol. Regul. Integr. Comp. Physiol., 296, R1385-R1391.
Organisms: Mus musculus
Application: medicine (in the context of chronic unilateral reduction in renal blood flow, tissue kallikrein does not influence the trophicity of kidneys, the synthesis and secretion of rennin, blood pressure increase and cardiac remodelling due to rennin angiotensin system activation)

Stone, O.A.; Richer, C.; Emanueli, C.; van Weel, V.; Quax, P.H.; Katare, R.; Kraenkel, N.; Campagnolo, P.; Barcelos, L.S.; Siragusa, M.; Sala-Newby, G.B.; Baldessari, D.; Mione, M.; Vincent, M.P.; Benest, A.V.; Al Haj Zen, A.; Gonzalez, J.; Bates, D.O.; Alhenc-Gelas, F.; Madeddu, P. Critical role of tissue kallikrein in vessel formation and maturation. Implications for therapeutic revascularization (2009), Arterioscler. Thromb. Vasc. Biol., 29, 657-664.
Organisms: Homo sapiens
Cloning: expressed in Mus musculus and Danio rerio
Names used: KLK1

Weber, W.; Buck, F.; Meyer, A.; Hilz, H. Prostate specific antigen: one out of five disulfide bridges determines inactivation by reduction (2009), Biochem. Biophys. Res. Commun., 379, 1101-1106.
Organisms: Homo sapiens
Substrates and products: N-methoxysuccinyl-Arg-Pro-Tyr-4-nitroanilide + H2O -> N-methoxysuccinyl-Arg-Pro-Tyr + 4-nitroaniline
Inhibitors (-): (tris[2-carboxyethyl] phosphine) and dihydro-lipoic acid (13% residual activity at 3 mM); beta-mercaptoethanol (65% residual activity at 15 mM); dihydrolipoate (35% residual activity at 3 mM); dithiothreitol (complete inhibition at 3 mM); glutathione (16% residual activity at 15 mM); ascorbate is devoid of inactivating potential
Source tissue: seminal plasma
Purification: Zn2+-nitrilotriacetic acid agarose column chromatography
Names used: hK3; prostate specific antigen; PSA

Clements, J.A. Reflections on the tissue kallikrein and kallikrein-related peptidase family - from mice to men - what have we learnt in the last two decades? (2008), Biol. Chem., 389, 1447-1454.
Organisms: Homo sapiens, Mus musculus
Source tissue: adrenal gland [Mus musculus, Homo sapiens]; brain [Mus musculus, Homo sapiens]; intestine [Mus musculus, Homo sapiens]; kidney [Mus musculus, Homo sapiens]; liver [Mus musculus, Homo sapiens]; lung [Mus musculus, Homo sapiens]; ovary [Mus musculus, Homo sapiens]; pancreas [Mus musculus, Homo sapiens]; pituitary gland [Mus musculus, Homo sapiens]; prostate gland [Mus musculus, Homo sapiens]; smooth muscle [Mus musculus, Homo sapiens]; spleen [Mus musculus, Homo sapiens]; stomach [Mus musculus, Homo sapiens]; testis [Mus musculus, Homo sapiens]; thymus [Mus musculus, Homo sapiens]; uterus [Mus musculus, Homo sapiens]
Names used: GK1 [Mus musculus, Homo sapiens]; glandular kallikrein [Mus musculus, Homo sapiens]; KLK [Mus musculus, Homo sapiens]

Lima, A.R.; Alves, F.M.; Angelo, P.F.; Andrade, D.; Blaber, S.I.; Blaber, M.; Juliano, L.; Juliano, M.A. S(1) and S(2) subsite specificities of human plasma kallikrein and tissue kallikrein 1 for the hydrolysis of peptides derived from the bradykinin domain of human kininogen (2008), Biol. Chem., 389, 1487-1494.
Organisms: Homo sapiens
Substrates and products: 2-aminobenzoyl-MISLMKRPPGFSPFRSS(PO3H2)RI-NH2 + H2O -> 2-aminobenzoyl-MISLM + KRPPGFSPFRSS(PO3H2)RI-NH2; 2-aminobenzoyl-MISLMKRPPGFSPFRSSRI-NH2 + H2O -> 2-aminobenzoyl-MISLM + KRPPGFSPFRSSRI-NH2; KLK1 can release des-(Arg9)-Lys-bradykinin (KRPPGFSPF) directly from human kininogen, if S391 is phosphorylated
Names used: KLK1

Eissa, A.; Diamandis, E.P. Human tissue kallikreins as promiscuous modulators of homeostatic skin barrier functions (2008), Biol. Chem., 389, 669-680.
Organisms: Homo sapiens
Activators (+): KLKs are secreted as pro-KLK zymogens upon removal of their pre-peptide signal, cleavage of the pro-peptide induces a conformational change in the active site and substrate pocket, resulting in extracellular activation of the mature enzyme
Source tissue: keratinocyte (granular keratinocyte); skin
Application: medicine (tissue kallikreins, particularly KLK6, are considered potential candidates for epithelial antimetastatic therapy)
Names used: KLK

Pizard, A.; Richer, C.; Bouby, N.; Picard, N.; Meneton, P.; Azizi, M.; Alhenc-Gelas, F. Genetic deficiency in tissue kallikrein activity in mouse and man: effect on arteries, heart and kidney (2008), Biol. Chem., 389, 701-706.
Organisms: Homo sapiens
Variants: R53H (inactive)
Application: medicine (KLK1 plays a critical role in arterial function, KLK1 is also involved in the control of ionic transport in the renal tubule, there are cardio- and nephroprotective effects of KLK1 and kinins in acute cardiac ischemia, post-ischemic heart failure, and diabetes)
Names used: KLK1

Smith, R.S.; Gao, L.; Chao, L.; Chao, J. Tissue kallikrein and kinin infusion promotes neovascularization in limb ischemia (2008), Biol. Chem., 389, 725-730.
Organisms: Rattus norvegicus
Substrates and products: low-molecular-weight kininogen + H2O -> kallidin + kinin

Yao, Y.Y.; Yin, H.; Shen, B.; Smith, R.S.; Liu, Y.; Gao, L.; Chao, L.; Chao, J. Tissue kallikrein promotes neovascularization and improves cardiac function by the Akt-glycogen synthase kinase-3beta pathway (2008), Cardiovasc. Res., 80, 354-364.
Organisms: Homo sapiens
Natural substrates and products: tissue kallikrein stimulates capillary tube formation and promotes cell migration of cultured endothelial cells, expression of human tissue kallikrein in rat heart reduces infarct size after myocardial infarction, tissue kallikrein inhibits GSK-3beta activity and stimulates vascular endothelial growth factor and vascular endothelial growth factor receptor-2 expression in cultured endothelial cells
Source tissue: aortic endothelial cell; HCAEC cell
Cloning: expressed in Rattus norvegicus heart

Prassas, I.; Paliouras, M.; Datti, A.; Diamandis, E.P. High-throughput screening identifies cardiac glycosides as potent inhibitors of human tissue kallikrein expression: implications for cancer therapies (2008), Clin. Cancer Res., 14, 5778-5784.
Organisms: Homo sapiens
Inhibitors (-): convallatoxin; digitoxigenin; digitoxin; digoxin; cardiac glycosides can dramatically suppress the transcription of KLKs; Ouabain; peruvoside
Source tissue: MDA-MB-468 cell
Names used: KLK5; KLK6
IC50 (mM): 0.000006 KLK6 Homo sapiens peruvoside 0.000008 KLK5 Homo sapiens peruvoside 0.000042 KLK5 Homo sapiens digitoxin 0.00005 KLK6 Homo sapiens digitoxin 0.000065 KLK6 Homo sapiens Ouabain 0.00009 KLK5 Homo sapiens digoxin 0.0001 KLK6 Homo sapiens digoxin 0.00012 KLK5 Homo sapiens Ouabain 0.00013 KLK6 Homo sapiens convallatoxin 0.00015 KLK5 Homo sapiens convallatoxin 0.00021 KLK5 Homo sapiens digitoxigenin 0.00038 KLK6 Homo sapiens digitoxigenin

Pons, S.; Griol-Charhbili, V.; Heymes, C.; Fornes, P.; Heudes, D.; Hagege, A.; Loyer, X.; Meneton, P.; Giudicelli, J.F.; Samuel, J.L.; Alhenc-Gelas, F.; Richer, C. Tissue kallikrein deficiency aggravates cardiac remodelling and decreases survival after myocardial infarction in mice (2008), Eur. J. Heart Fail., 10, 343-351.
Organisms: Mus musculus
Application: medicine (tissue kallikrein exerts a protective role in heart failure in mice, tissue kallikrein-deficient subjects may be at increased risk of mortality in heart failure)

Tu, L.; Xu, X.; Wan, H.; Zhou, C.; Deng, J.; Xu, G.; Xiao, X.; Chen, Y.; Edin, M.L.; Voltz, J.W.; Zeldin, D.C.; Wang, D.W. Delivery of recombinant adeno-associated virus-mediated human tissue kallikrein for therapy of chronic renal failure in rats (2008), Hum. Gene Ther., 19, 318-330.
Organisms: Homo sapiens
Cloning: recombinant adeno-associated virus-mediated human tissue kallikrein expression is induced in a rodent model of chronic renal failure

Kamata, Y.; Fujita, T.; Kato, T.; Hayashi, I.; Kurosaka, M.; Katori, M.; Fujita, Y.; Majima, M. An ATP-sensitive potassium channel blocker suppresses sodium-induced hypertension through increased secretion of urinary kallikrein (2009), Hypertens. Res., 32, 220-226.
Organisms: Rattus norvegicus
Substrates and products: L-Pro-L-Phe-L-Arg-7-amido-4-methylcoumarin + H2O -> L-Pro-L-Phe-L-Arg + 7-amino-4-methylcoumarin
Activators (+): administration of glibenclamide or N,N'-dicyclohexyl-4-morholinecarboxamide increases urinary kallikrein secretion
Source tissue: urine
Names used: urinary kallikrein

Chao, J.; Yin, H.; Gao, L.; Hagiwara, M.; Shen, B.; Yang, Z.R.; Chao, L. Tissue kallikrein elicits cardioprotection by direct kinin b2 receptor activation independent of kinin formation (2008), Hypertension, 52, 715-720.
Organisms: Rattus norvegicus
Substrates and products: D-Val-Leu-Arg-4-nitroanilide + H2O -> D-Val-Leu-Arg + 4-nitroaniline (also known as S2266, a chromogenic substrate for tissue kallikrein); kinin B2 receptor + H2O -> ? (tissue kallikrein directly activates kinin B2 receptor in the absence of kininogen)
Inhibitors (-): Aprotinin (tissue kallikrein is inactivated by incubation with 5fold molar excess of aprotinin at 37°C for 1 h)
Source tissue: cardiomyocyte
Application: medicine (kallikrein improves cardiac function and reduces infarct size in kininogen-deficient rats, icatibant and N-alpha-nitro-L-arginine-methyl-ester block kallikrein's cardioprotective effects)

Christiansen, S.C.; Eddleston, J.; Bengtson, S.H.; Jenkins, G.R.; Sarnoff, R.B.; Turner, R.B.; Gwaltney, J.M.; Zuraw, B.L. Experimental rhinovirus infection increases human tissue kallikrein activation in allergic subjects (2008), Int. Arch. Allergy Immunol., 147, 299-304.
Organisms: Homo sapiens
Substrates and products: D-Val-Leu-Arg-4-nitroanilide + H2O -> D-Val-Leu-Arg + 4-nitroaniline
Activators (+): experimental rhinovirus infection in allergic asthmatic subjects is accompanied by increased lower airway human tissue kallikrein activation
Source tissue: bronchoalveolar lavage fluid; nasal mucosa
Application: medicine (rhinovirus-induced human tissue kallikrein activation may contribute to airway inflammation and asthmatic exacerbations)
Names used: KLK1; urinary kallikrein

Silva, J.A.; Silva, M.R.; Nascimento, J.W.; Bader, M.; Pesquero, J.B. Protective actions of human tissue kallikrein gene in transgenic rat hearts (2008), Int. Immunopharmacol., 8, 267-270.
Organisms: Homo sapiens
Natural substrates and products: low-molecular-weight kininogen + H2O -> kallidin + kinin
Cloning: expressed in Rattus norvegicus heart
Application: medicine (expression of tissue kallikrein exerts antihypertrophic and antifibrotic actions in the heart)
Names used: KLK1

Wenske, S.; Korets, R.; Cronin, A.M.; Vickers, A.J.; Fleisher, M.; Scher, H.I.; Pettersson, K.; Guillonneau, B.; Scardino, P.T.; Eastham, J.A.; Lilja, H. Evaluation of molecular forms of prostate-specific antigen and human kallikrein 2 in predicting biochemical failure after radical prostatectomy (2009), Int. J. Cancer, 124, 659-663.
Organisms: Homo sapiens
Source tissue: prostate gland; serum
Names used: glandular kallikrein-2; kallikrein-related peptidase 2

Azizi, M.; Emanueli, C.; Peyrard, S.; Maddedu, P.; Alhenc-Gelas, F.; Campbell, D.J. Genetic and dietary control of plasma tissue kallikrein secretion and urinary kinins exretion in man (2008), J. Hypertens., 26, 714-720.
Organisms: Homo sapiens
Substrates and products: D-Pro-Phe-Phe-7-amido4-methylcoumarin + H2O -> D-Pro-Phe-Phe + 7-amino-4-methylcoumarin
Source tissue: blood plasma
Names used: UKLK; urinary tissue kallikrein

Kurabuchi, S.; Gresik, E.W.; Yao, C.; Hosoi, K. Hypophysectomy and hormonal therapy modulate mK1-immunoreactive duct cells in the mice sublingual glands (2008), J. Mol. Histol., 39, 499-507.
Organisms: Mus musculus
Source tissue: sublingual gland
Names used: glandular kallikrein; mK1

Chiang, W.C.; Lin, S.L.; Chen, Y.M.; Wu, K.D.; Tsai, T.J. Urinary kallikrein excretion is related to renal function change and inflammatory status in chronic kidney disease patients receiving angiotensin II receptor blocker treatment (2008), Nephrology, 13, 198-203.
Organisms: Homo sapiens
Natural substrates and products: kininogen + H2O -> bradykinin + ?
Source tissue: urine
Application: medicine (urinary kallikrein excretion is positively correlated to renal function, serum and urinary inflammatory mediator monocyte chemoattractant protein-1 in chronic kidney disease patients)
Names used: urinary kallikrein

Wang, A.P.; Sun, H.C.; Wang, J.Y.; Wang, Y.J.; Yuan, W.F. Recombinant avian adeno-associated virus-mediated oviduct-specific expression of recombinant human tissue kallikrein (2008), Poult. Sci., 87, 777-782.
Organisms: Homo sapiens
Cloning: expressed in the egg white of laying hens

Yan, J.T.; Wang, T.; Wang, D.W. Recombinant adeno-associated virus-mediated human kallikrein gene therapy protects against hypertensive target organ injuries through inhibiting cell apoptosis (2009), Acta Pharmacol. Sin., 30, 1253-1261.
Organisms: Homo sapiens
Function: physiological function (treatment with recombinant adeno-associated virus-tissue kallikrein decreases cell apoptosis in the target organs of spontaneous hypertensive rats and also inhibits lipopolysaccharide-induced HEK-293 apoptosis. The recombinant adeno-associated virus-tissue kallikrein delivery system increases the levels of apoptosis-inhibiting proteins bcl-2 and bcl-x(L), and decreases the level of Bax and the activity of caspase 3, two promoters of apoptosis. In addition to its role in the inhibition of apoptosis, adeno-associated virus-tissue kallikrein activates the cell survival and proliferation signaling pathways ERK1/2 and PI3K/AKT)
Cloning: 860-bp fragment of tissue kallikrein containing an open reading frame subcloned into pXXUF1 downstream of CMV. recombinant adeno-associated virus encoding tissue kallikrein delivered to spontaneously hypertensive rats and cultured HEK-293 cells
Application: drug development (recombinant adeno-associated virus-mediated tissue kallikrein gene delivery has multiple therapeutic possibilities for treating hypertension, not only by decreasing blood pressure, but also by directly inhibiting end-organ damage)
Names used: tissue kallikrein

Sexton, D.J.; Chen, T.; Martik, D.; Kuzmic, P.; Kuang, G.; Chen, J.; Nixon, A.E.; Zuraw, B.L.; Forteza, R.M.; Abraham, W.M.; Wood, C.R. Specific inhibition of tissue kallikrein 1 with a human monoclonal antibody reveals a potential role in airway diseases (2009), Biochem. J., 422, 383-392.
Organisms: Homo sapiens, Mus musculus, Ovis aries
Substrates and products: Pro-Phe-Arg-7-amido-4-methylcoumarin + H2O -> Pro-Phe-Arg + 7-amino-4-methylcoumarin [Mus musculus, Homo sapiens, Ovis aries]; Val-Leu-Arg-4-nitroanilide + H2O -> Val-Leu-Arg + 4-nitroaniline (tracheobronchial epithelial cells grown at the air/liquid interface) [Homo sapiens]
Activators (+): exposure of tracheobronchial epithelial cells to reactive oxygen species results in a significant increase in the amount of active KLK1 [Homo sapiens]
Inhibitors (-): 4-(2-aminoethyl)benzenesulfonyl fluoride (is an active-site-directed covalent inhibitor) [Homo sapiens]; D-Pro-Phe-Arg-chloromethane (is an active-site-directed covalent inhibitor) [Homo sapiens]; DX-2300 (DX-2300 is a fully human antibody that inhibits KLK1 via a competitive inhibition mechanism. Completely inhibits KLK1-like activity in urine and saliva, inhibits KLK1-like activity by 70% in bronchoalveolar lavage fluid. Inability of DX-2300 to bind either KLK1 covalently modified with 4-(2-aminoethyl)benzenesulfonyl fluoride or D-Pro-Phe-Arg-chloromethane, thus DX-2300 binds at or near the active site of the enzyme. DX-2300 blocks oxidative-stress-induced epidermal-growth-factor receptor activation and downstream mucus cell proliferation and hypersecretion, which is mediated by KLK1. DX-2300 is a potent and specific inhibitor of KLK1 that is efficacious in in vitro and in vivo models of airway disease) [Homo sapiens]; DX-2300 (completely inhibits KLK1-like activity in urine. In an allergic sheep model of asthma, inhalation of either 1 or 5 mg of DX-2300 inhibits high-molecular mass kininogen-induced bronchoconstriction by 49 and 68%, respectively) [Ovis aries]; DX-2300 is a fully human antibody, it does not inhibit the KLK1-like activity in mouse urine [Mus musculus]
Ki: 0.00000013 mM for DX-2300 (in 20 mM Tris/HCl buffer, pH 7.5, 150 mM NaCl, 1 mM EDTA, 0.1% poly(ethylene glycol)-8000 and 0.1% Triton X-100) [Homo sapiens]
Source tissue: blood plasma [Homo sapiens]; bronchoalveolar lavage fluid [Homo sapiens]; saliva [Homo sapiens]; serum [Homo sapiens]; tracheobronchial epithelial cell [Homo sapiens]; urine [Mus musculus, Homo sapiens, Ovis aries]
Names used: KLK1 [Mus musculus, Homo sapiens, Ovis aries]; tissue kallikrein 1 [Mus musculus, Homo sapiens, Ovis aries]